# CAZyme families acting on ulvan

Family to substrate map curated by dbCAN from CAZy.

GH105: d-4,5-unsaturated beta-glucuronyl hydrolase (EC 3.2.1.-)
CBM90: Modules of approx 110 residues appended to PL24 and PL28 ulvan lyases; ulvan-binding function demonstrated for the CBM90 module of PL28 ulvan lyase from Nonlabens ulvanivorans
CBM90: Modules of approx 110 residues appended to PL24 and PL28 ulvan lyases; ulvan-binding function demonstrated for the CBM90 module of PL28 ulvan lyase from Nonlabens ulvanivorans
GH39: ulvan endo-a-1,3-(3-sulfo)-rhamnosidase (EC 3.2.1.-)
PL24: b-D-glucuronate ulvan lyase (EC 4.2.2.-)
PL24: a-L-iduronate ulvan lyase (EC 4.2.2.-)
PL25: b-D-glucuronate ulvan lyase (EC 4.2.2.-)
PL25: a-L-iduronate ulvan lyase (EC 4.2.2.-)
PL28: b-D-glucuronate ulvan lyase (EC 4.2.2.-)
PL28: a-L-iduronate ulvan lyase (EC 4.2.2.-)
PL37: b-D-glucuronate ulvan lyase (EC 4.2.2.-)
PL37: a-L-iduronate ulvan lyase (EC 4.2.2.-)